PRKCQ: pathway-derived functional interactions
Reactome functional interaction network. Organism: Homo sapiens.

PRKCQ acts on [activation, catalysis] CHUK, IKBKB, IKBKG.
PRKCQ acts on [activation] BCAR1, CABIN1, CRK, HRAS, MAPK1, MAPK8, PTK2B, RASGRP1, SRC, TBXA2R.
PRKCQ acts on [catalysis, same complex, shared input] CARD11.
PRKCQ acts on [catalysis, shared input] UBE2N, UBE2V1.
PRKCQ acts on [catalysis] ADAM17, EZR, GNB5, GRIN1, GRIN2A, GRIN2B, GRIN2C, GRIN2D, GRIN3A, KRAS, RAF1, RGS9, RGS9BP.
PRKCQ acts on and is acted on by [catalysis, same complex, same reaction, shared input] PDPK1.
PRKCQ inhibits (-) [inhibition] CDK4, MAP2K1.
PRKCQ inhibits (-) and is acted on by [activation, inhibition, same reaction] NFATC1, NFATC2, NFATC3.
PRKCQ inhibits (-) and is acted on by [activation, inhibition] EGR1, EGR4, MAP2K2.
PRKCQ is acted on by [activation, catalysis] CD247, CD3D, CD3E, CD3G, CD4, HLA-DRA, HLA-DRB1, LCK.
PRKCQ is acted on by [activation] B2M, CD28, CD80, CD86, CD8A, CD8B, GRAP2, HLA-A, LAT, LCP2, TRAV3, TRB, VAV1, ZAP70.
PRKCQ is acted on by [catalysis] CASP3, CHRM1, CHRM2, CHRM3, CHRM4, CHRM5, ERBB2, ERBB4, FGFR1, FGFR2, FGFR3, FGFR4, FRS2, GAB1, GAB2, GAB3, HLA-DPA1, HLA-DPB1, HLA-DQA1, HLA-DQA2, HLA-DQB1, HLA-DQB2, HLA-DRB3, HLA-DRB4, HLA-DRB5, IGHE, IGHV, IGHV1-2, IGHV1-46, IGHV1-69, IGHV2-5, IGHV2-70, IGHV3-11, IGHV3-13, IGHV3-23, IGHV3-30, IGHV3-33, IGHV3-48, IGHV3-53, IGHV3-7, IGHV3-9, IGHV4-34, IGHV4-39, IGHV4-59, IGHV7-81, IGKC, IGKV1-12, IGKV1-16, IGKV1-17, IGKV1-33, IGKV1-39, IGKV1-5, IGKV1D-12, IGKV1D-16, IGKV2-29, IGKV2-30, IGKV2D-28, IGKV2D-30, IGKV2D-40, IGKV3-11, IGKV3-15, IGKV3-20, IGKV3D-20, IGKV4-1, IGKV5-2, IGLC1, IGLC2, IGLC3, IGLC6, IGLC7, IGLV, IGLV1-40, IGLV1-44, IGLV1-47, IGLV1-51, IGLV2-11, IGLV2-14, IGLV2-23, IGLV2-8, IGLV3-1, IGLV3-19, IGLV3-21, IGLV3-25, IGLV3-27, IGLV6-57, IGLV7-43, LYN, PIK3CB, PLCG1, RASA1, RASAL2, SHC3, SOS1, SOS2, STAT1, STAT4, STAT5A, STAT5B, STAT6, TRAC, TRAV19, TRAV29DV5, TRAV8-4, TRBC1, TRBV12-3, TRBV7-9, V1-11, V1-13, V1-16, V1-20, V1-3, V1-5, V1-7, V1-9, V2-11, V2-15, V2-17, V2-19, V2-8, V3-2, V3-3, V3-4, V4-1, V4-2, V4-6, V5-1, V5-4, V5-6.
PRKCQ is functionally linked, without direction, to [activation, inhibition] MAPK3.
PRKCQ is functionally linked, without direction, to [same complex, same reaction, shared input] FLNA.
PRKCQ is functionally linked, without direction, to [same complex, shared input] BCL10, MALT1, MAP3K7, STK39, TAB1, TAB2, TAB3, TRAF6.
PRKCQ is functionally linked, without direction, to [same reaction] FOS, JUN, PRKG1.